(GlcNAc)2 (Man)2
KEGG glycan G00410

[Properties]
* Mass: 748.7
* Composition: (GlcNAc)2 (Man)2

[References]
* Yamashita K et al. Characteristics of asparagine-linked sugar chains of sphingolipid activator protein 1 purified from normal human liver and GM1 gangliosidosis (type 1) liver. Biochemistry 29:3030-9 (1990) PMID:2110822
* Warren CD et al. The structures of oligosaccharides excreted by sheep with swainsonine toxicosis. J Biol Chem 263:15041-9 (1988) PMID:3139665
* Kurahashi T et al. Determination of a sugar chain and its linkage site on a glycoprotein TIME-EA4 from silkworm diapause eggs by means of LC-ESI-Q-TOF-MS and MS/MS. Bioorg Med Chem 10:1703-10 (2002) PMID:11937329
* Kim S et al. Structural determination of the N-glycans of a lepidopteran arylphorin reveals the presence of a monoglucosylated oligosaccharide in the storage protein. Glycobiology 13:147-57 (2003) PMID:12626419
